Organism: Exiguobacterium sp. (strain ATCC BAA-1283 / AT1b)

Member: Phosphate acyltransferase, gene plsX (EAT1b_2883), UniProt C4L5Z1, EC 2.3.1.274
  a fatty acyl-[ACP] + phosphate = an acyl phosphate + holo-[ACP] [RHEA:42292]
  Location: Cytoplasm
  Function: Catalyzes the reversible formation of acyl-phosphate (acyl-PO(4)) from acyl-[acyl-carrier-protein] (acyl-ACP). This enzyme utilizes acyl-ACP as fatty acyl donor, but not acyl-CoA.
  Evidence for the pathway: by sequence model

Pathway: phospholipid metabolism (lipid metabolism) in Exiguobacterium sp. (strain ATCC BAA-1283 / AT1b).
